Organism: Afipia carboxidovorans (strain ATCC 49405 / DSM 1227 / KCTC 32145 / OM5) (Oligotropha carboxidovorans)

Sub-pathway: lipid IV(A) from (3R)-3-hydroxytetradecanoyl-[acyl-carrier-protein] and UDP-N-acetyl-alpha-D-glucosamine
Step 6 of 6: Tetraacyldisaccharide 4'-kinase, gene lpxK (OCAR_7251), UniProt B6JIX8, EC 2.7.1.130
  a lipid A disaccharide + ATP = a lipid IVA + ADP + H(+) [RHEA:67840]
  Function: Transfers the gamma-phosphate of ATP to the 4'-position of a tetraacyldisaccharide 1-phosphate intermediate (termed DS-1-P) to form tetraacyldisaccharide 1,4'-bis-phosphate (lipid IVA).
  Evidence for the pathway: by sequence model

Pathway: lipid IV(A) biosynthesis (glycolipid biosynthesis) in Afipia carboxidovorans (strain ATCC 49405 / DSM 1227 / KCTC 32145 / OM5) (Oligotropha carboxidovorans).
